2-Deoxyecdysone (cpd16283) in ModelSEED biochemistry

formula C27H44O5, charge 0, mass 448.0; SMILES C[C@H]([C@H](O)CCC(C)(C)O)[C@H]1CC[C@@]2(O)C3=CC(=O)[C@@H]4C[C@@H](O)CC[C@]4(C)[C@H]3CC[C@]12C; InChIKey CRAPXAGGASWTPU-VQOIUDCISA-N

Synonyms: (22R)-3beta,14,22,25-tetrahydroxy-5beta-cholest-7-en-6-one; 2-Deoxy-alpha-ecdysone; 2-deoxy-alpha-ecdysone

KEGG C16495; MetaCyc CPD-15497; ChEBI 19566

Formed in:
- 2,22-Dideoxyecdysone => 2-Deoxyecdysone (rxn11520)
- O2 + 2 H+ + 2,22-Dideoxyecdysone + 2 Reduced-adrenal-ferredoxins <=> H2O + 2-Deoxyecdysone + 2 Oxidized-adrenal-ferredoxins (rxn45145)
- H2O + 2-deoxyecdysone 22-phosphate => Phosphate + 2-Deoxyecdysone (rxn55492)
Consumed in:
- 2-Deoxyecdysone => Ecdysone (rxn11521)
- O2 + 2 H+ + 2-Deoxyecdysone + 2 Reduced-adrenal-ferredoxins <=> H2O + Ecdysone + 2 Oxidized-adrenal-ferredoxins (rxn48064)